# neuropilin 1
KEGG ortholog K06724
Symbol: NRP1, CD304

[Pathways]
  Axon guidance (map04360)
  IgSF CAM signaling (map04517)
  Human T-cell leukemia virus 1 infection (map05166)
  Coronavirus disease - COVID-19 (map05171)

[Functional classification]
  KEGG Orthology (KO) > Brite Hierarchies > Protein families: signaling and cellular processes > CD molecules
  CD molecules > Proteins

[Genes in model organisms]
  Homo sapiens (human): NRP1
  Mus musculus (house mouse): Nrp1
  Rattus norvegicus (rat): Nrp1
  Danio rerio (zebrafish): nrp1a, nrp1b

[References]
  He Z and Tessier-Lavigne M. Neuropilin is a receptor for the axonal chemorepellent Semaphorin III. Cell 90:739-51 (1997) PMID:9288753
